Kpna2 (MGI:MGI:103561)
Organism: Mus musculus
Type: Gene Ontology causal activity model

Annotated activities:
- Kpna2 acts causally upstream of or within entry of viral genome into host nucleus through nuclear pore complex via importin [PMID 28189564]
- Kpna2 acts causally upstream of or within protein import into nucleus [PMID 15689618]
- Kpna2 acts causally upstream of or within positive regulation of viral life cycle [PMID 28189564]
- Kpna2 has nuclear import signal receptor activity [PMID 15719015]
- Kpna2 has protein binding; input Kpnb1 [PMID 20699224]
- Kpna2 has protein binding; input Rag1 [PMID 19324890]